Dopamine quinone (cpd17852) in ModelSEED biochemistry

formula C8H10NO2, charge 1; SMILES [NH3+]CC=C1C=CC(=O)C(=O)C1; InChIKey ZBQGXSXBRKUJAM-UHFFFAOYSA-O

Synonyms: 2-(3,4-dioxocyclohexa-1,5-dien-1-yl)ethan-1-aminium; 2-(3,4-dioxocyclohexa-1,5-dien-1-yl)ethanaminium; dopamine quinone cation

KEGG C17755; MetaCyc CPD-8851; ChEBI 167191

Formed in:
- O2 + 2 Dopamine => 2 H2O + 2 Dopamine quinone (rxn13968, EC 1.10.3.-)
- O2 + 2 H+ + Dopamine => 2 H2O + Dopamine quinone (rxn25041, EC 1.10.3.-)
Consumed in:
- Dopamine quinone => H+ + 5,6-Indolinediol (rxn15812)
- L-Cysteine + Dopamine quinone => 5-S-cysteinyl dopamine (rxn21836)
- Dopamine quinone + Donor-H2 <=> H+ + 5,6-Indolinediol + Acceptor (rxn45660)